molybdenum cofactor sulfulylation (eukaryotes)

Organism: Arabidopsis thaliana
Source: AraCyc PMN 17

Identifier: PWY-5963
Pathway class: Molybdenum Cofactor Biosynthesis
Linked pathways: MoO2(OH)-molybdopterin cofactor -> molybdopterin biosynthesis
References: PMID 11553608, 11848841, 16307306, 12147719, 3393528, 11598126, 14726515, 11050171

Summary:
General Background The transition element molybdenum (Mo) has been long known as an essential micronutrient across the kingdoms of plants, animals, fungi and bacteria. However, molybdate itself is catalytically inactive and, with the exception of bacterial nitrogenase, needs to be activated through complexation by a special cofactor. This molybdenum cofactor (moco) consists of a unique tricyclic pterin compound (molybdopterin) containing a Mo-binding and -coordinating dithiolene group. Moco finally binds to diverse apoproteins and confers activity to the resulting holoproteins ubiquitously involved in essential redox reactions in the global C-, N-, and S-cycles [PMID 11848841] [PMID 16307306]. Although molybdenum enzymes are found in all organism kingdoms only four enzymes have been reported in plants so far [PMID 12147719]. However, the importance of those enzymes is highlighted by the fact that unavailability of Mo, hence failure to complement the apoproteins with moco is lethal for the organism. Moco enzymes in plants are subdivided into two classes, assimilatory nitrate reductase (NADH) [PMID 3393528] and sulfite oxidase [PMID 11598126] originating from the dioxo-form of moco and xanthine dehydrogenase [PMID 14726515] and aldehyde oxidase / indole-3-acetaldehyde oxidase / abscisic aldehyde oxidase [PMID 11050171] that require the addition of a terminal inorganic sulfur to the Mo center (sulfo-form of moco) for enzymatic activity. The chemical nature and biosynthesis of moco has been investigated in detail in bacteria, e.g. [PMID 7836363, 8514783, 8514782, 1587808, 14761975]. The group of R.R. Mendel (TU Braunschweig) has considerably contributed to the corresponding research in plants which results have been summarized in several excellent reviews [PMID 16669776, 16784786, 12147719, 16234918, 9421926]. About This Pathway Plant enzymes such as aldehyde oxidase (AO) and xanthine dehydrogenase (XDH) depend on the sulfo-form of molybdenum cofactor (moco). The so called maturation of moco involves the addition of sulfur to the Mo center catalyzed by the moco sulfurase (ABA3) [PMID 11553608, 15561708]. This enzyme again is a two-domain protein that generates an enzyme-bound persulfide intermediate (ABA3-NifS domain) whereas the C-terminal domain is probably involved in recognizing target enzymes and posttranslational activation of ABA3 [PMID 11553608]. However, whether the sulfuration of moco is carried out before or after the insertion into the apoenzyme remains to be investigated.

Steps:
1. MoO2(OH)-molybdopterin cofactor + L-cysteine + a reduced electron acceptor => MoO2(S)-molybdopterin cofactor + L-alanine + H2O + an oxidized electron acceptor (EC 2.8.1.9; RXN-8351)
   enzyme: molybdenum cofactor sulfurase, encoded by ABA3 (AT1G16540); evidence: PMID 11549764, 15561708, 11553608. Note: The activation of plant enzymes such as aldehyde oxidase (AO) and xanthine dehydrogenase (XDH) depends on the sulfo-form of molybdenum cofactor (moco). The sulfuration of moco is catalyzed by moco sulfurase (ABA3) that converts the dioxo-molybdenum center of the protein to a monooxo/monosulfur-molybdenum center. Moco sulfurase, isolated and cloned from Arabidopsis thaliana, is a two-domain protein that possesses an N-terminal ABA3-NifS domain expressing pyridoxal phosphate (PLP)-dependent sulfurase activity and a C-terminal domain probably involved in recognizing target enzymes and posttranslational activation of ABA3 [PMID 11553608]. The NifS domain of moco sulfurase binds PTP cofactor generating a enzyme-bound persulfide intermediate that results from the desulfuration of cysteine. Other than comparable NifS-like proteins the donor sulfur is not used for the formation of [Fe-S] cluster assembly but transferred to moco itself. It appears that ABA3 forms homodimer mediated by ABA3-NifS which allows mobilizing of two sulfurs for the dimeric target enzymes AO and XDH [PMID 15561708]. Moco sulfurase (ABA3) seems to be ubiquitously expressed in plants, the expression being strongly enhanced in response to drought, salt or abscisic acid (ABA) treatment [PMID 11549764]. In vitro experiments suggest that this enzyme can also catalyze the decomposition of L-selenocysteine, however, this compound is not expected to be a natural substrate for this enzyme [PMID 15561708].
   enzyme: molybdenum cofactor sulfurtransferase, encoded by AT4G37100, AT4G22980, AT5G51920, AT5G66950, AT2G23520

Genes (8): ABA3, AT4G37100, AT4G22980, AT5G51920, AT5G66950, AT2G23520, AT1G30910, AT5G44720
